MNXR162504: Acetyl Coenzyme A C-Acyltransferase

Reaction: acetyl-CoA (MNXM1104266) + 2-methylpropanoyl-CoA (MNXM1104531) = 3-oxoisohexanoyl-CoA(4-) (MNXM1363762) + CoA (MNXM727276)
Mass and charge balanced.

The same reaction in each source database:
- BiGG RE3191M (Acetyl Coenzyme A C-Acyltransferase): Acetyl-CoA + Isobutyryl-CoA = Coenzyme A + 3-Oxo-4-Methyl-Pentanoyl Coenzyme A
- VMH RE3191M: Coenzyme A + 3-oxo-4-methyl-pentanoyl-CoA => Acetyl-CoA + isobutyryl-CoA(4-)
